# UDP-N-acetyl-D-glucosamine:glycoprotein (N-acetyl-D-glucosamine to alpha-D-mannosyl-1,6-(R1)-beta-D-mannosyl-R2) beta-1,2-N-acetyl-D-glucosaminyltransferase
KEGG reaction R04653

Equation
UDP-N-acetyl-alpha-D-glucosamine + alpha-D-Mannosyl-1,6-(N-acetyl-beta-D-glucosaminyl-1,2-alpha-D-mannosyl-1,3)-beta-D-mannosyl-R <=> UDP + N-Acetyl-beta-D-glucosaminyl-1,2-alpha-D-mannosyl-1,6-(N-acetyl-beta-D-glucosaminyl-1,2-alpha-D-mannosyl-1,3)-beta-D-mannosyl-R

Compounds
UDP (C00015, C9H14N2O12P2)
UDP-N-acetyl-alpha-D-glucosamine (C00043, C17H27N3O17P2)
alpha-D-Mannosyl-1,6-(N-acetyl-beta-D-glucosaminyl-1,2-alpha-D-mannosyl-1,3)-beta-D-mannosyl-R (C04914, C26H44NO21R)
N-Acetyl-beta-D-glucosaminyl-1,2-alpha-D-mannosyl-1,6-(N-acetyl-beta-D-glucosaminyl-1,2-alpha-D-mannosyl-1,3)-beta-D-mannosyl-R (C04937)

Substrate-product pairs
UDP / UDP-N-acetyl-alpha-D-glucosamine (RC00005)
alpha-D-Mannosyl-1,6-(N-acetyl-beta-D-glucosaminyl-1,2-alpha-D-mannosyl-1,3)-beta-D-mannosyl-R / N-Acetyl-beta-D-glucosaminyl-1,2-alpha-D-mannosyl-1,6-(N-acetyl-beta-D-glucosaminyl-1,2-alpha-D-mannosyl-1,3)-beta-D-mannosyl-R (RC00049)

Enzymes
alpha-1,6-mannosyl-glycoprotein 2-beta-N-acetylglucosaminyltransferase (EC 2.4.1.143)
